ABCB4 (Homo sapiens): relations recorded in Comparative Toxicogenomics Database
Pathway Commons computed the links between genes from records about chemicals. Many just mean that two genes share a chemical or a treatment in the cited papers.

ABCB4 catalyses a step that follows the step catalysed by AHR [PMID 15696852]; GPX4 [PMID 15696852, 22433871]; NOX4 [PMID 15696852, 22433871]; PAFAH2 [PMID 15696852, 22433871]; PCYT1A [PMID 15696852, 18930839]; PEMT [PMID 15696852, 29416063]; PLPP6 [PMID 15696852, 18930839]; PNPLA6 [PMID 15696852, 36336212]; TNF [PMID 15696852, 22433871].
ABCB4 controls expression of COL1A1; COL1A2; COL3A1; COL4A1; COL5A1; COL6A1; ELN; FN1; MMP14; MMP2; PDGFB; TGFB1.
ABCB4 has its expression controlled by NOG [PMID 27188386]; NR1H4 [PMID 14527955].
ABCB4 is affected by 1-[4-(1,3-benzodioxol-5-ylmethyl)-1-piperazinyl]-2-(4-chlorophenoxy)ethanone [PMID 28437613]; 1-naphthyl isothiocyanate [PMID 27344345]; 1-phenyl-1-cyclopentanecarboxylic acid 2-[2-(diethylamino)ethoxy]ethyl ester [PMID 28437613]; 17alpha-ethynylestradiol [PMID 27344345]; 17beta-estradiol [PMID 20106945, 32622090]; 3,3',5-triiodo-L-thyronine [PMID 28437613]; Aflatoxin B2 alpha [PMID 30157460]; Arsenic Trioxide [PMID 27829220]; Calphostin C [PMID 11331069]; Docetaxel [PMID 19944135]; Finrozole [PMID 23402939]; GW 4064 [PMID 14527955, 14623915, 15644430, 27609522]; Gold [PMID 28433809, 36057382]; Licochalcone B [PMID 33647349]; Methysergide [PMID 28437613]; N(alpha)-methyl-L-tryptophan [PMID 31054353]; N-Nitrosopyrrolidine [PMID 32234424]; N-[2-(4-bromocinnamylamino)ethyl]isoquinoline-5-sulfonamide [PMID 12926078]; O-methyleugenol [PMID 32234424]; Omeprazole [PMID 12040753]; Phenoxybenzamine [PMID 28437613]; S-(1,2-dichlorovinyl)-L-cysteine [PMID 35811015]; Tenofovir [PMID 28437613]; Verapamil [PMID 12202523, 28437613, 28552422]; Vincristine [PMID 19944135].
ABCB4 is affected by Y-27632 [PMID 30682444]; aflatoxin B1 [PMID 20106945, 23402939, 27153756]; all-trans-retinoic acid [PMID 21934132]; arsenite(3-) [PMID 22959463]; atazanavir sulfate [PMID 33819548]; beclomethasone [PMID 15370884]; benzarone [PMID 28437613]; benzatropine [PMID 28437613]; benzbromarone [PMID 28437613]; benziodarone [PMID 28437613]; benzo[a]pyrene [PMID 20064835, 27901495, 30157460, 32234424, 34015484]; benzo[e]pyrene [PMID 30157460]; bezafibrate [PMID 15242490, 15258199, 15588777, 17118139]; bicalutamide [PMID 28437613]; biperiden [PMID 28437613]; bisphenol F [PMID 31601247]; bosentan [PMID 29761207]; brompheniramine [PMID 28437613]; chenodeoxycholic acid [PMID 14527955, 14623915, 15588777, 25582706, 27174168, 33819548]; chlorphenamine [PMID 28437613]; chlorpromazine [PMID 27344345]; clavulanic acid [PMID 34767876]; clemastine [PMID 28437613]; colforsin daropate hydrochloride [PMID 12926078]; copper(II) sulfate [PMID 19549813].
ABCB4 is affected by cycloheximide [PMID 11331069]; cyclosporin A [PMID 20106945, 23830897, 24973091, 25562108, 27989131, 33819548]; deoxycholic acid [PMID 33819548]; diclofenac [PMID 19022234, 28437613]; dihydroergotamine [PMID 28437613]; dorsomorphin [PMID 27188386]; doxorubicin [PMID 16579640]; doxylamine [PMID 28437613]; ebrotidine [PMID 28437613]; entinostat [PMID 27188386]; esmolol [PMID 28437613]; fenofibrate [PMID 17118139, 19118567]; flutamide [PMID 28437613]; fluvoxamine [PMID 28437613]; fulvestrant [PMID 31601247]; glycochenodeoxycholic acid [PMID 33819548]; glycocholic acid [PMID 33819548]; glycodeoxycholic acid [PMID 33819548]; guanethidine [PMID 28437613]; hydroxyzine [PMID 28437613]; isoprenaline [PMID 24286936]; ketoconazole [PMID 28437613]; labetalol [PMID 28437613]; lapatinib [PMID 28437613]; leflunomide [PMID 28437613].
ABCB4 is affected by lipopolysaccharide [PMID 35811015]; loratadine [PMID 28437613]; methapyrilene [PMID 28935588, 30157460]; methotrexate [PMID 24449571, 28437613]; methoxsalen [PMID 28552422]; methylarsonous acid [PMID 23487506]; methyltestosterone [PMID 27344345]; nefazodone [PMID 28437613, 33819548]; nitrofurantoin [PMID 28437613]; nomifensine [PMID 28437613]; nortriptyline [PMID 28437613]; obeticholic acid [PMID 15644430, 27939613]; oxybutynin [PMID 28437613]; paliperidone palmitate [PMID 28437613]; paracetamol [PMID 21420995, 29067470, 29246445, 33819548]; pazopanib [PMID 28437613]; penbutolol [PMID 28437613]; perfluoroheptanoic acid [PMID 23567314]; perfluorohexanesulfonic acid [PMID 23567314]; perfluorononanoic acid [PMID 23567314]; perfluorooctane-1-sulfonic acid [PMID 23567314]; perfluorooctanoic acid [PMID 19162173, 37302725]; perhexiline [PMID 28437613]; phenazopyridine [PMID 28437613]; phenobarbital [PMID 35881160].
ABCB4 is affected by phentolamine [PMID 28437613]; phorbol 13-acetate 12-myristate [PMID 11331069]; poly(ethylene imine) [PMID 28433809]; primaquine [PMID 28437613]; procyclidine [PMID 28437613]; protriptyline [PMID 28437613]; quercetin [PMID 21632981]; rifampicin [PMID 27199754]; ritonavir [PMID 26626330, 28437613]; sodium arsenite [PMID 29301061]; tacrine [PMID 28437613]; tamoxifen [PMID 12202523, 28437613]; tamsulosin [PMID 28437613]; tartrazine [PMID 33819548]; tasosartan [PMID 28437613]; tipranavir [PMID 28437613]; tolterodine tartrate [PMID 28437613]; triclosan [PMID 30510588]; troglitazone [PMID 19022234, 28437613]; valproic acid [PMID 23179753, 24383497, 25979313, 26272509, 27188386, 27765674 and 3 more]; vorinostat [PMID 27188386]; zafirlukast [PMID 28437613]; zimeldine [PMID 28437613].
ABCB4 is in a complex with NR1H4.